3-(2'-Methylthio)ethylmalate (cpd17402) in ModelSEED biochemistry

formula C7H10O5S, charge -2; SMILES CSCCC(C(=O)[O-])C(O)C(=O)[O-]; InChIKey UZRMQJKPFRLIDG-UHFFFAOYSA-L

Synonyms: 3-(2'-Methylthio)ethylmalic acid; 3-(2'-methylthio)ethylmalic-acid; 3-(2-methylsulfanyl)ethylmalate; 3-[(2'-methylsulfanyl)ethyl]malate; 3-[(2'-methylsulfanyl)ethyl]malic acid; 3-carboxylato-3,4-dideoxy-5-S-methyl-5-thiopentonate

KEGG C17212; MetaCyc 3-2-METHYLTHIOETHYLMALIC-ACID; ChEBI 133497

Formed in:
- 2-(2'-Methylthio)ethylmalate <=> 3-(2'-Methylthio)ethylmalate (rxn13975, EC 5.4.4.-)
- H2O + 2-[(2'-methylsulfanyl)ethyl]maleate <=> 3-(2'-Methylthio)ethylmalate (rxn48196)
Consumed in:
- 3-(2'-Methylthio)ethylmalate => CO2 + H+ + 2-Oxo-5-methylthiopentanoic acid (rxn14172, EC 1.1.1.-)
- NAD + 3-(2'-Methylthio)ethylmalate <=> NADH + H+ + 2-[2-(methylsulfanyl)ethyl]-3-oxobutanedioate (rxn43712)